GAL3ST4 (galactose-3-O-sulfotransferase 4)
Signalling relations curated in SPIKE. Organism: Homo sapiens.

Interacts with: XRCC6 (IP) [PMID 16169070]